MNXR152184: Lipopolysaccharide synthesis (Ecoli)

Reaction: 2 UDP + 2 CDP + 3 CMP + 3 ADP + Lipopolysaccharide (Ecoli) = 2 CDP-ethanolamine + 3 ADP-L-glycero-beta-D-manno-heptose + 2 UDP-alpha-D-glucose + alpha-Kdo-(2->4)-alpha-Kdo-(2->6)-lipid A (E. coli) + 3 CMP-3-deoxy-D-manno-octulosonate
Not balanced or not checked.
Compounds:
- UDP (MNXM1102128; chebi:58223), C9H11N2O12P2, charge -3, SMILES O=C1C=CN([C@@H]2O[C@H](COP(=O)([O-])OP(=O)([O-])[O-])[C@@H](O)[C@H]2O)C(=O)N1
- CDP (MNXM1102191; chebi:58069), C9H12N3O11P2, charge -3, SMILES NC1=NC(=O)N([C@@H]2O[C@H](COP(=O)([O-])OP(=O)([O-])[O-])[C@@H](O)[C@H]2O)C=C1
- CMP (MNXM1103302; chebi:60377), C9H12N3O8P, charge -2, SMILES NC1=NC(=O)N([C@@H]2O[C@H](COP(=O)([O-])[O-])[C@@H](O)[C@H]2O)C=C1
- ADP (MNXM40333; chebi:456216), C10H12N5O10P2, charge -3, SMILES NC1=NC=NC2=C1N=CN2[C@@H]1O[C@H](COP(=O)([O-])OP(=O)([O-])[O-])[C@@H](O)[C@H]1O
- Lipopolysaccharide (Ecoli) (MNXM91640; biggM:lps_EC)
- CDP-ethanolamine (MNXM1103456; chebi:57876), C11H19N4O11P2, charge -1, SMILES NC1=NC(=O)N([C@@H]2O[C@H](COP(=O)([O-])OP(=O)([O-])OCC[NH3+])[C@@H](O)[C@H]2O)C=C1
- ADP-L-glycero-beta-D-manno-heptose (MNXM1108522; chebi:61506), C17H25N5O16P2, charge -2, SMILES NC1=C2N=CN([C@@H]3O[C@H](COP(=O)([O-])OP(=O)([O-])O[C@@H]4O[C@H]([C@@H](O)CO)[C@@H](O)[C@H](O)[C@@H]4O)[C@@H](O)[C@H]3O)C2=NC=N1
- UDP-alpha-D-glucose (MNXM1364019; chebi:58885), C15H22N2O17P2, charge -2, SMILES O=C1C=CN([C@@H]2O[C@H](COP(=O)([O-])OP(=O)([O-])O[C@H]3O[C@H](CO)[C@@H](O)[C@H](O)[C@H]3O)[C@@H](O)[C@H]2O)C(=O)N1
- alpha-Kdo-(2->4)-alpha-Kdo-(2->6)-lipid A (E. coli) (MNXM730505; chebi:58540), C110H196N2O39P2, charge -6, SMILES CCCCCCCCCCCCCC(=O)O[C@H](CCCCCCCCCCC)CC(=O)O[C@@H]1[C@@H](NC(=O)C[C@@H](CCCCCCCCCCC)OC(=O)CCCCCCCCCCC)[C@H](OC[C@H]2O[C@H](OP(=O)([O-])[O-])[C@H](NC(=O)C[C@H](O)CCCCCCCCCCC)[C@@H](OC(=O)C[C@H](O)CCCCCCCCCCC)[C@@H]2O)O[C@H](CO[C@]2(C(=O)[O-])C[C@@H](O[C@]3(C(=O)[O-])C[C@@H](O)[C@@H](O)[C@@H]([C@H](O)CO)O3)[C@@H](O)[C@@H]([C@H](O)CO)O2)[C@H]1OP(=O)([O-])[O-]
- CMP-3-deoxy-D-manno-octulosonate (MNXM737872; biggM:ckdo), C17H24N3O15P, charge -2, SMILES NC1=NC(=O)N(C2OC(COP(=O)([O-])OC3(C(=O)[O-])CC(O)C(O)C(C(O)CO)O3)C(O)C2O)C=C1

The same reaction in each source database:
- BiGG LPSSYN_EC (Lipopolysaccharide synthesis (Ecoli)): 3 ADP C10H12N5O10P2 + 2 CDP C9H12N3O11P2 + 3 CMP C9H12N3O8P + 10 H+ + 2 UDP C9H11N2O12P2 + Lipopolysaccharide (Ecoli) = 3 ADP-L-glycero-D-manno-heptose + 3 CMP-3-deoxy-D-manno-octulosonate + KDO(2)-lipid (A) + 2 UDPglucose + 2 CDPethanolamine C11H19N4O11P2
